FDA-Approved Small Molecule Compounds as Drugs for Solid Cancers from Early 2011 to the End of 2021
FDA-Approved Small Molecule Compounds as Drugs for Solid Cancers from Early 2011 to the End of 2021. Aleksandra Sochacka-Ćwikła, et al. Molecules. 2022 Apr;27(7):2259. PMC9000317, F4

Alpelisib inhibition of PI3K/AKT signaling pathway (the “x” on the arrows indicates process inhibition). RTK: receptor tyrosine kinase. RAS: rat sarcoma viral oncogene homolog. PI3K-α: phosphatidylinositol 3-kinase alpha. PIP2: phosphatidylinositol 4,5-bisphosphate. PIP3: phosphatidylinositol-3,4,5-trisphosphate. PTEN: phosphatase and tensin homolog deleted on chromosome ten. PDK: 3-phosphoinositide-dependent protein kinase. AKT: protein kinase B. mTORC1: mammalian target of rapamycin complex 1. 4E-BP1: 4E-binding protein 1. eIF4E: eukaryotic translation initiation factor 4E. S6K: p70S6 kinase. S6: S6 protein. Created with BioRender.com based on information in Ref. [].
